FOXC1, the new player in the cancer sandbox
FOXC1, the new player in the cancer sandbox. Fahed A. Elian, et al. Oncotarget. 2018 Jan 30;9(8):8165-8178. PMC5814291, Figure 3

(A) FOXC1 regulates the function of the NF-κB pathway in BLBC cell; NF-κB pathway can be activated as a cellular response to stimuli. Once activated, the NF-κB subunit p65 get phosphorylated and translocated to the nucleus where it binds to DNA. The p65 activity is negatively regulated by the ubiquitin ligase cytokine signal inhibitor SOCS-1 [] that sends p65 to the proteasome for degradation, and by IκBα that plays a role in the steady-state cytoplasmic localization of p65 dimers, thus preventing p65 nuclear localization and DNA binding []. The NF-κB pathway activity has been linked to tumorigenesis. In BLBC cell, FOXC1 regulates the expression of Pin1, a peptidyl-prolyl isomerase, that regulates the activity of p65 [] and has been linked to tumor development []. Pin1 physically binds to p65 in the cytoplasm. This physical binding thus blocks p65 association with SOCS-1 and IκBα, as a result inhibits the p65 degradation. This then leads to p65 phosphorylation and p65 translocation to the nucleus. p65 binds to DNA and activates genes that enhances BLBC cell growth and proliferation. (B) EGFR, via MAPK-ERK and PI3K-Akt pathways, upregulates FOXC1 in BLBC; upon activation of EGFR by the ligand EGF, two of the classical pathways Mitogen-Activated Protein Kinase (MAPK) and Phosphatidylinositol-4,5-bisphosphate 3-kinase (PI3K) can be activated. The PI3K and MAPK pathways thus upregulate FOXC1 protein and mRNA expression through the ERK and Akt proteins. It has been shown that Akt and ERK phosphorylate and activate NF-κB that leads to its translocation to the nucleus []. NF-κB then would bind to FOXC1 promoter region and increases FOXC1 transcription activity. FOXC1 then would enhance the expression of the transcription factor c-Myc and Cyclin D, in which both play a key role in BLBC cell growth, proliferation, and invasion. (C) FOXC1 activates Smoothened-independent Hedgehog Signaling; the ligand Hh binds to the receptor Patched 1 (PTCH1) which allow SMO to activate the transcription factor Glioma-Associated Oncogene Family Zinc Finger 2 (GLI2). FOXC1 can activate GLI2 independently from SMO, where the FOXC1 N-terminal domain (aa 1-68) binds directly to a certain internal region of GLI2 (aa 898-1168), increasing GLI2-DNA transcription activity. FOXC1 activation of the non-canonical Hh signaling can result in cancer stem cell growth and expansion, consequently produces the BLBC stem-like phenotype.

Automatic matches of the figure's words to Homo sapiens gene names (unchecked): EGF, EGFR, PTCH1, SMO, PIN1, FOXC1, GLI2
